Ortholog: large subunit ribosomal protein L2
KEGG ortholog K02886
Symbol: RP-L2, MRPL2, RML2, rplB

Pathways:
  Ribosome (map03010)

Functional classification:
  KEGG Orthology (KO) > Brite Hierarchies > Protein families: genetic information processing > Ribosome
  Ribosome > Ribosomal proteins > Mitochondria/ Chloroplast > Large subunit
  Ribosome > Ribosomal proteins > Bacteria > Large subunit
  Ribosome > Ribosomal proteins > Archaea > Large subunit
  Ribosomal proteins [br01610.html] > Ribosomal proteins in prokaryotes and eukaryotes

Genes in model organisms:
  Homo sapiens (human): MRPL2
  Mus musculus (house mouse): Mrpl2
  Drosophila melanogaster (fruit fly): mRpL2
  Caenorhabditis elegans (nematode): mrpl-2
  Saccharomyces cerevisiae (budding yeast): RML2
  Arabidopsis thaliana (thale cress): rpl2
  Escherichia coli K-12 MG1655: rplB
  Bacillus subtilis subsp. subtilis 168: rplB
  Rattus norvegicus (rat): Mrpl2
  Danio rerio (zebrafish): mrpl2
  Schizosaccharomyces pombe (fission yeast): rml2
  Oryza sativa japonica (Japanese rice): 107278854, 107280605, 107280606, 107281913, rpl2
  Mycobacterium tuberculosis H37Rv: rplB
  Pseudomonas aeruginosa PAO1: rplB
  Synechocystis sp. PCC 6803: rpl2

Cross-references:
  COG: COG0090
  GO: 0005762 0022625
